One subsystem of iYL1228, a genome-scale metabolic model of Klebsiella pneumoniae subsp. pneumoniae MGH 78578: 14 reactions and 13 genes.

1. Cobalamin biosynthesis
   Reduced FMN + H2O + O2 -> 5,6-Dimethylbenzimidazole + 1,2-Dioxopropanoic acid + D-Erythrose 4-phosphate + Urea CH4N2O  (cytosol)
   MetaNetX MNXR96311

2. Sirohydrochlorin cobaltochelatase, EC 4.99.1.3
   Co2+ + Dihydrosirohydrochlorin -> Cobalt-precorrin-2 + 3 H+  (cytosol)
   Genes: cbiK [KPN_03190]
   Rhea 26269, 26270; MetaNetX MNXR97796

3. Precorrin-2 C20-methyltransferase, EC 2.1.1.151
   S-Adenosyl-L-methionine + Cobalt-precorrin-2 -> S-Adenosyl-L-homocysteine + Cobalt-precorrin 3 + H+  (cytosol)
   Genes: cbiL [KPN_03189]
   Rhea 17997, 17999; MetaNetX MNXR96832

4. Precorrin-3B C17-methyltransferase, EC 2.1.1.131
   S-Adenosyl-L-methionine + Cobalt-precorrin 3 -> S-Adenosyl-L-homocysteine + Cobalt-precorrin 4  (cytosol)
   Genes: cbiH [KPN_03192]
   Rhea 26274, 26273; KEGG R05809; MetaNetX MNXR96833

5. Precorrin-4 C11-methyltransferase, EC 2.1.1.133
   S-Adenosyl-L-methionine + Cobalt-precorrin 4 -> S-Adenosyl-L-homocysteine + Cobalt-precorrin 5 + H+  (cytosol)
   Genes: cbiF [KPN_03194]
   MetaNetX MNXR96864

6. Precorrin-5 C1-methyltransferase, EC 2.1.1.-
   S-Adenosyl-L-methionine + Cobalt-precorrin 5 + H2O -> Acetaldehyde + S-Adenosyl-L-homocysteine + Cobalt-precorrin 6 + H+  (cytosol)
   Genes: cbiG [KPN_03193] and cbiD [KPN_03197]
   KEGG R05811; MetaNetX MNXR96865

7. Precorrin-6A reductase, EC 1.3.1.54
   Cobalt-precorrin 6 + H+ + NADPH -> Cobalt-dihydro-precorrin 6 + NADP+  (cytosol)
   Genes: cbiJ [KPN_03191]
   MetaNetX MNXR96837

8. Precorrin-6Y C5,15-methyltransferase (decarboxylating), EC 2.1.1.132
   2 S-Adenosyl-L-methionine + Cobalt-dihydro-precorrin 6 -> 2 S-Adenosyl-L-homocysteine + CO2 + Cobalt-precorrin 8 + H+  (cytosol)
   Genes: cbiE [KPN_03196] and cbiT [KPN_03195]
   KEGG R05813; MetaNetX MNXR96866

9. Precorrin-8X methylmutase, EC 5.4.99.60
   Cobalt-precorrin 8 <-> Cobyrinate  (cytosol)
   Genes: cbiC [KPN_03198]
   Rhea 16210, 16212; KEGG R05814; MetaNetX MNXR96840

10. Cob(II)yrinate a,c-diamide synthase (glutamine-hydrolysing)
   2 ATP C10H12N5O13P3 + Cobyrinate + 2 L-Glutamine + H2O -> 2 ADP C10H12N5O10P2 + Cob(II)yrinate a,c diamide + 2 L-Glutamate + H+ + Diphosphate  (cytosol)
   MetaNetX MNXR96985

11. Cob(II)yrinic acid a,c-diamide reductase (fmn-dependent), EC 1.16.8.1
   2 Cob(II)yrinate a,c diamide + Reduced FMN -> 2 Cob(I)yrinate a,c diamide + FMN C17H19N4O9P + 2 H+  (cytosol)
   Rhea 24302, 24300; KEGG R05218; MetaNetX MNXR96984

12. Cob(I)yrinic acid a,c-diamide adenosyltransferase, EC 2.5.1.17
   ATP C10H12N5O13P3 + Cob(I)yrinate a,c diamide + H+ -> Adenosyl cobyrinate diamide + Inorganic triphosphate  (cytosol)
   Genes: btuR [KPN_01266]
   MetaNetX MNXR96982

13. Adenosylcobyric acid synthase (glutamine-hydrolysing), EC 6.3.5.10
   Adenosyl cobyrinate diamide + 4 ATP C10H12N5O13P3 + 4 L-Glutamine + 4 H2O -> Adenosyl-cobyric acid + 4 ADP C10H12N5O10P2 + 4 L-Glutamate + 4 H+ + 4 Phosphate  (cytosol)
   Genes: cbiP [KPN_03184]
   MetaNetX MNXR95441

14. Adenosylcobinamide-phosphate synthase, EC 6.3.1.10
   Adenosyl-cobyric acid + 1-Aminopropan-2-ol + ATP C10H12N5O13P3 -> Adenosyl cobinamide + ADP C10H12N5O10P2 + H+ + Phosphate  (cytosol)
   Genes: cibB [KPN_03199]
   KEGG R07302; MetaNetX MNXR95438

Subsystem: Vitamin B12 Metabolism